# WRN-TRF2 complex

Organism: Homo sapiens

## Subunits
Telomeric repeat-binding factor 2 (TERF2, UniProt Q15554). Binds the telomeric double-stranded 5'-TTAGGG-3' repeat and plays a central role in telomere maintenance and protection against end-to-end fusion of chromosomes. In addition to its telomeric DNA-binding role, required to recruit a number of factors and enzymes required for telomere protection, including the shelterin complex, TERF2IP/RAP1 and DCLRE1B/Apollo. Component of the shelterin complex (telosome) that is involved in the regulation of telomere length and protection. Shelterin associates with arrays of double-stranded 5'-TTAGGG-3' repeats added by telomerase and protects chromosome ends; without its protective activity, telomeres are no longer hidden from the DNA damage surveillance and chromosome ends are inappropriately processed by DNA repair pathways. Together with DCLRE1B/Apollo, plays a key role in telomeric loop (T loop) formation by generating 3' single-stranded overhang at the leading end telomeres: T loops have been proposed to protect chromosome ends from degradation and repair. Required both to recruit DCLRE1B/Apollo to telomeres and activate the exonuclease activity of DCLRE1B/Apollo. Preferentially binds to positive supercoiled DNA. Together with DCLRE1B/Apollo, required to control the amount of DNA topoisomerase (TOP1, TOP2A and TOP2B) needed for telomere replication during fork passage and prevent aberrant telomere topology. Recruits TERF2IP/RAP1 to telomeres, thereby participating in to repressing homology-directed repair (HDR), which can affect telomere length.
Werner syndrome ATP-dependent helicase (WRN, UniProt Q14191), EC 3.6.4.12; 3.1.-.-. Multifunctional enzyme that has both magnesium and ATP-dependent DNA-helicase activity and 3'->5' exonuclease activity towards double-stranded DNA with a 5'-overhang. Has no nuclease activity towards single-stranded DNA or blunt-ended double-stranded DNA. Binds preferentially to DNA substrates containing alternate secondary structures, such as replication forks and Holliday junctions. May play an important role in the dissociation of joint DNA molecules that can arise as products of homologous recombination, at stalled replication forks or during DNA repair. Alleviates stalling of DNA polymerases at the site of DNA lesions. Important for genomic integrity. Plays a role in the formation of DNA replication focal centers; stably associates with foci elements generating binding sites for RP-A (By similarity).